A compound

[Properties]
- Formula: C12H5Cl5O
- Exact mass: 339.8783
- Mol weight: 342.4325

The compound described above: 2-Hydroxy-2',3',4',5,5'-pentachlorobiphenyl
KEGG compound C14372
Also called: 2',3',4',5,5'-Pentachloro-2-hydroxybiphenyl

[Cross-references]
- CAS: 67651-36-9
- PubChem: 17395372
- ChEBI: 34278
- NIKKAJI: J530.183A
